ABHD16A (abhydrolase domain containing 16A)
Signalling relations curated in SPIKE. Organism: Homo sapiens.

Interacts with: ATP5MC3 (Y2H) [PMID 14667819, 17145710]; GPRC5C (IP) [PMID 16189514]; TMEM147 (Y2H) [PMID 14667819, 17145710]; DNAJC1 (Y2H) [PMID 14667819, 17145710]; PILRB (Y2H) [PMID 14667819, 17145710]; ND4L (Y2H) [PMID 17145710]; SAFB (Y2H) [PMID 14667819, 17145710]; SPAG7 (IP) [PMID 14667819, 16189514]; TMEM222 (Y2H) [PMID 14667819, 17145710]; HNRNPA1 (IP) [PMID 14667819, 16189514]; HM13 (Y2H) [PMID 17145710]; IFITM1 (IP) [PMID 14667819, 16189514]; UPF1 (Y2H) [PMID 17145710]; RNF5 (IP) [PMID 14667819, 16189514]